MNXR187718: reaction in the MetaNetX namespace

Reaction: reduced krill luciferin (MNXM1100413) + O2 (MNXM735438) = oxidized krill luciferin (MNXM1363679) + hn (MNXM162292) + H2O (WATER)
Not balanced or not checked.

The same reaction in each source database:
- ModelSEED rxn47921: O2 + reduced krill luciferin = H2O + hn + oxidized krill luciferin
